EC 2.3.1.280: (aminoalkyl)phosphonate N-acetyltransferase

Reaction catalysed:
- aminomethylphosphonate + acetyl-CoA = 2-N-acetamidomethylphosphonate + CoA
Comments:
- The enzyme, characterized from the bacterium Escherichia coli, is able to acetylate a range of (aminoalkyl)phosphonic acids.
- Requires a divalent metal ion for activity.
Class: Transferases (EC 2.-.-.-) > Acyltransferases (EC 2.3.-.-) > Transferring groups other than amino-acyl groups (EC 2.3.1.-)
Rhea reactions: aminomethylphosphonate + acetyl-CoA = 2-N-acetamidomethylphosphonate + CoA (RHEA:51428); (2-aminoethyl)phosphonate + acetyl-CoA = (2-acetamidoethyl)phosphonate + CoA + H(+) (RHEA:58052)
Cofactors recorded on its proteins: a divalent metal cation (2)

Swiss-Prot proteins (2 in 2 organisms):
- Escherichia coli (strain K12): phnO (P16691)
- Salmonella typhimurium (strain LT2 / SGSC1412 / ATCC 700720): phnO (Q8ZKE6)
